CYP3A/CYP3A4 substrate (links and references) (part 1 of 2)
KEGG drug group DG01633

Members
* CYP3A4 substrate
* DG00011  Dexamethasone
* D00292  Dexamethasone (JP19/USP/INN)  <JP/US>
* D00975  Dexamethasone sodium phosphate (JAN/USP)  <JP/US>
* D01510  Dexamethasone metasulfobenzoate sodium (JAN)  <JP>
* D01615  Dexamethasone palmitate (JAN)  <JP>
* D01632  Dexamethasone dipropionate (USAN); Dexamethasone propionate (JAN)  <JP>
* D01948  Dexamethasone valerate (JAN)  <JP>
* D02174  Dexamethasone acetate (JAN/USP)
* D02591  Dexamethasone acefurate (USAN/INN)
* D02592  Dexamethasone beloxil (USAN)
* D07073  Dexamethasone cipecilate (JAN/INN)  <JP>
* D07796  Dexamethasone 21-acetate
* D07797  Dexamethasone isonicotinate
* D07798  Dexamethasone sodium hemisulfate
* D07799  Dexamethasone 21-tebutate
* D07800  Dexamethasone 21-valerate
* D07801  Dexamethasone phenylpropionate
* D07802  Dexamethasone phosphate
* D01131  Lafutidine (JP19/INN)  <JP>
* DG00020  Omeprazole
* D00455  Omeprazole (JP19/USP/INN)  <JP/US>
* D01207  Omeprazole sodium (USAN)
* D05261  Omeprazole sodium injection (JAN)  <JP>
* D05259  Omeprazole magnesium (USP)  <US>
* DG00021  Pantoprazole
* D05353  Pantoprazole (USAN/INN)
* D02593  Pantoprazole sodium (USP); Pantoprazole sodium hydrate (JAN)  <US>
* D00355  Lansoprazole (JP19/USP/INN)  <JP/US>
* DG00022  Rabeprazole
* D08463  Rabeprazole (INN)
* D00724  Rabeprazole sodium (JP19/USP)  <JP/US>
* DG00023  Esomeprazole
* D07917  Esomeprazole (INN)
* D01984  Esomeprazole magnesium (USP); Esomeprazole magnesium hydrate (JP19)  <JP/US>
* D04056  Esomeprazole sodium (USAN)  <US>
* D09339  Esomeprazole potassium (USAN)
* D10120  Esomeprazole strontium (USAN)  <US>
* D11114  Esomeprazole magnesium dihydrate  <US>
* DG03298  Dexlansoprazole
* D08903  Dexlansoprazole (INN/USAN)  <US>
* D12816  Dexlansoprazole sesquihydrate  <US>
* DG03104  Vonoprazan
* D11784  Vonoprazan (USAN/INN)
* D10466  Vonoprazan fumarate (JAN/USAN)  <JP/US>
* D09742  Lansoprazole, amoxicillin hydrate and metronidazole
* D10246  Omeprazole, clarithromycin and amoxicillin
* D08774  Amoxicillin hydrate, clarithromycin and lansoprazole  <US>
* D10519  Rabeprazole, amoxicillin and clarithromycin
* D10520  Rabeprazole, amoxicillin and metronidazole
* D10775  Vonoprazan, amoxicillin and clarithromycin  <JP>
* D10774  Vonoprazan, amoxicillin and metronidazole  <JP>
* D01121  Rebamipide (JP19/INN)  <JP>
* DG00046  Alosetron
* D07129  Alosetron (INN)
* D02829  Alosetron hydrochloride (USAN)  <US>
* DG00057  Domperidone
* D01745  Domperidone (JP19/USAN/INN)  <JP>
* D07868  Domperidone maleate
* DG01285  Mosapride
* D01994  Mosapride citrate hydrate (JP19)  <JP>
* D08236  Mosapride (INN)
* DG00060  Ondansetron
* D00456  Ondansetron (JAN/USP/INN)  <US>
* D00678  Ondansetron hydrochloride hydrate (JAN/USP)  <JP/US>
* DG00061  Granisetron
* D04370  Granisetron (JAN/USAN/INN)  <US>
* D00677  Granisetron hydrochloride (JAN/USP)  <JP/US>
* DG00064  Palonosetron
* D07175  Palonosetron (INN)
* D05343  Palonosetron hydrochloride (JAN/USP)  <JP/US>
* D10572  Fosnetupitant and palonosetron hydrochloride  <US>
* DG00066  Aprepitant
* D02968  Aprepitant (JAN/USP/INN)  <JP/US>
* D10895  Fosaprepitant (INN)
* D06597  Fosaprepitant dimeglumine (USAN); Fosaprepitant meglumine (JAN)  <JP/US>
* DG01868  Rolapitant
* D10742  Rolapitant (USAN/INN)
* D08988  Rolapitant hydrochloride (USAN)  <US>
* DG01342  Naldemedine
* D10188  Naldemedine (USAN/INN)
* D10478  Naldemedine tosylate (JAN/USAN)  <JP/US>
* DG03072  Tenapanor
* D11652  Tenapanor (USAN/INN)
* D11653  Tenapanor hydrochloride (JAN/USAN)  <JP/US>
* D02554  Rifaximin (JAN/USAN/INN)  <JP/US>
* DG00092  Loperamide
* D08144  Loperamide (INN)
* D00729  Loperamide hydrochloride (JAN/USP)  <JP/US>
* D07113  Loperamide oxide (INN)
* D00246  Budesonide (JP19/USP/INN)  <JP/US>
* D00689  Beclomethasone dipropionate (USP); Beclometasone dipropionate (JP19)  <JP/US>
* D11572  Beclomethasone dipropionate monohydrate
* DG00103  Fenfluramine
* D07945  Fenfluramine (INN)
* D04148  Fenfluramine hydrochloride (JAN/USAN)  <JP/US>
* D11710  Phentermine and topiramate  <US>
* D00336  Glyburide (USP); Glibenclamide (JP19/INN)  <JP/US>
* D10263  Metformin hydrochloride and saxagliptin hydrochloride  <US>
* DG00119  Saxagliptin
* D08996  Saxagliptin (USAN/INN)
* D09753  Saxagliptin hydrate (JAN)  <JP/US>
* D10262  Saxagliptin hydrochloride  <US>
* DG01283  Teneligliptin
* D08616  Teneligliptin (INN)
* D09756  Teneligliptin hydrobromide hydrate (JAN)  <JP>
* D11968  Teneligliptin hydrobromide (JAN)
* D10669  Sotagliflozin (USAN/INN)  <US>
* D00594  Repaglinide (JAN/USP/INN)  <JP/US>
* DG00148  Eliglustat
* D09893  Eliglustat (USAN/INN)
* D09894  Eliglustat tartrate (JAN/USAN)  <JP/US>
* DG00155  Clopidogrel
* D07729  Clopidogrel (USP/INN)
* D00769  Clopidogrel bisulfate (USP); Clopidogrel sulfate (JP19); Clopidogrel sulfate tablets (JP19)  <JP/US>
* D10823  Clopidogrel hydrochloride
* D10824  Clopidogrel besilate
* D01896  Cilostazol (JP19/USP/INN)  <JP/US>
* DG01349  Vorapaxar
* D09765  Vorapaxar (USAN/INN)
* D09766  Vorapaxar sulfate (JAN/USAN)
* D09994  Selexipag (JAN/USAN/INN)  <JP/US>
* D10513  Clopidogrel sulfate and aspirin  <JP>
* D10527  Acetylsalicylic acid and lansoprazole  <JP>
* DG00163  Argatroban
* C04931  Argatroban
* D00181  Argatroban (USP); Argatroban hydrate (JP19)  <JP/US>
* D07086  Rivaroxaban (JAN/USAN/INN)  <JP/US>
* D03213  Apixaban (JAN/USAN/INN)  <JP/US>
* DG01976  Avatrombopag
* D10306  Avatrombopag (USAN/INN)
* D10307  Avatrombopag maleate (JAN/USAN)  <JP/US>
* DG01419  Fostamatinib
* D09347  Fostamatinib (USAN)
* D09348  Fostamatinib disodium (USAN); Fostamatinib sodium hydrate (JAN)  <JP/US>
* D12396  Sebetralstat (JAN/USAN/INN)  <JP/US>
* D11330  Voxelotor (USAN)  <US>
* DG00192  Quinidine
* D08458  Quinidine (BAN)
* D00642  Quinidine gluconate (USP)  <US>
* D00643  Quinidine polygalacturonate
* D02272  Quinidine sulfate (USP); Quinidine sulfate hydrate (JP19)  <JP/US>
* D08459  Quinidine phenylethylbarbiturate
* DG00194  Disopyramide
* D00303  Disopyramide (JP19/USAN/INN)  <JP>
* D00637  Disopyramide phosphate (JAN/USP)  <JP/US>
* DG00196  Lidocaine
* D00358  Lidocaine (JP19/USP/INN)  <JP/US>
* D02086  Lidocaine hydrochloride (JAN/USP)  <JP/US>
* D08127  Lidocaine hydrochloride monohydrate  <JP/US>
* DG00200  Propafenone
* D08435  Propafenone (INN)
* D00640  Propafenone hydrochloride (JP19/USP)  <JP/US>
* DG00204  Amiodarone
* D02910  Amiodarone (USAN/INN)
* D00636  Amiodarone hydrochloride (JP19/USP)  <JP/US>
* DG00209  Cibenzoline
* D03492  Cifenline (USAN); Cibenzoline (INN)
* D01455  Cifenline succinate (USAN); Cibenzoline succinate (JP19)  <JP>
* DG00246  Ivabradine
* D07165  Ivabradine (USAN/INN)
* D08095  Ivabradine hydrochloride (JAN/USAN)  <JP/US>
* D12265  Mavacamten (JAN/USAN/INN)  <JP/US>
* DG00250  Guanfacine
* D08031  Guanfacine (INN)
* D00606  Guanfacine hydrochloride (JAN/USP)  <JP/US>
* D12789  Baxdrostat (JAN/USAN/INN)  <US>
* DG00266  Bosentan
* D07538  Bosentan (INN)
* D01227  Bosentan (USAN); Bosentan hydrate (JAN)  <JP/US>
* D10135  Macitentan (JAN/USAN)  <JP/US>
* D01115  Eplerenone (JP19/USAN/INN)  <JP/US>
* D10633  Finerenone (JAN/USAN/INN)  <JP/US>
* D01213  Tolvaptan (JP19/USAN/INN)  <JP/US>
* DG00331  Diltiazem
* D07845  Diltiazem (INN)
* D00616  Diltiazem hydrochloride (JP19/USP)  <JP/US>
* D03830  Diltiazem malate (USAN)
* DG00321  Carvedilol
* D00255  Carvedilol (JP19/USP/INN)  <JP/US>
* D03415  Carvedilol phosphate (USAN); Carvedilol phosphate hydrate (JAN)  <US>
* DG00322  Amlodipine
* D07450  Amlodipine (USP/INN)
* D00615  Amlodipine besylate (USP); Amlodipine besilate (JP19)  <JP/US>
* D02914  Amlodipine maleate (USAN)
* D11881  Amlodipine benzoate  <US>
* D00319  Felodipine (JP19/USP/INN)  <JP/US>
* DG00323  Nicardipine
* D08270  Nicardipine (INN)
* D00617  Nicardipine hydrochloride (JP19/USAN)  <JP/US>
* D00437  Nifedipine (JP19/USP/INN)  <JP/US>
* D00438  Nimodipine (USP/INN)  <US>
* D00618  Nisoldipine (JAN/USAN/INN)  <US>
* D00629  Nitrendipine (JP19/USAN/INN)  <JP>
* D01908  Nilvadipine (JP19/USAN/INN)  <JP>
* DG00324  Manidipine
* D08155  Manidipine (INN)
* D01553  Manidipine hydrochloride (JP19)  <JP>
* DG00325  Barnidipine
* D07494  Barnidipine (INN)
* D01104  Barnidipine hydrochloride (JAN)  <JP>
* D01173  Cilnidipine (JP19/INN)  <JP>
* DG00327  Benidipine
* D07509  Benidipine (INN)
* D02045  Benidipine hydrochloride (JP19)  <JP>
* DG00329  Verapamil
* D02356  Verapamil (USAN/INN)
* D00619  Verapamil hydrochloride (JP19/USP)  <JP/US>
* D10932  Etripamil (USAN/INN)  <US>
* DG00333  Bepridil
* D07520  Bepridil (INN)
* D00631  Bepridil hydrochloride (USAN); Bepridil hydrochloride hydrate (JAN)  <JP>
* D09745  Valsartan and amlodipine besilate  <JP/US>
* D09743  Telmisartan and amlodipine besilate (JP19)  <JP/US>
* D10243  Irbesartan and amlodipine besilate (JP19)  <JP>
* D07569  Candesartan cilexetil and anmlodipine besylate (JP19)  <JP>
* D10805  Telmisartan, amlodipine and hydrochlorothiazide  <JP>
* DG00352  Aliskiren
* D03208  Aliskiren (USAN/INN)
* D06412  Aliskiren fumarate (JAN/USAN)  <JP/US>
* D00434  Simvastatin (JP19/USP/INN)  <JP/US>
* D00359  Lovastatin (USP/INN)  <US>
* DG00354  Fluvastatin
* D07983  Fluvastatin (INN)
* D00892  Fluvastatin sodium (JAN/USP)  <JP/US>
* DG00355  Atorvastatin
* D07474  Atorvastatin (INN)
* D00887  Atorvastatin calcium anhydorous
* D02258  Atorvastatin calcium (USP); Atorvastatin calcium hydrate (JP19)  <JP/US>
* D11095  Atorvastatin calcium propylene glycol solvate  <US>
* DG00356  Cerivastatin
* D07661  Cerivastatin (INN)
* D00889  Cerivastatin sodium (JAN/USAN)
* DG00362  Lomitapide
* D09637  Lomitapide (USAN/INN)
* D09638  Lomitapide mesylate (USAN); Lomitapide mesilate (JAN)  <JP/US>
* D10385  Ezetimibe and atorvastatin  <JP>
* D08488  Amlodipine besilate and atorvastatin calcium  <JP/US>
* D00351  Ketoconazole (JP19/USP)  <JP/US>
* DG00375  Terbinafine
* D02375  Terbinafine (USAN/INN)
* D02219  Terbinafine hydrochloride (JP19/USP)  <JP/US>
* D05744  Roflumilast (JAN/USAN/INN)  <US>
* D09544  Ozenoxacin (JAN/USAN/INN)  <JP>
* DG00410  Methylprednisolone
* D00407  Methylprednisolone (JP19/USP/INN)  <JP/US>
* D00751  Methylprednisolone sodium succinate (JAN/USP)  <JP/US>
* D00979  Methylprednisolone acetate (JAN/USP)  <JP/US>
* D05000  Methylprednisolone hemisuccinate (USP); Methylprednisolone succinate (JP19)
* D05001  Methylprednisolone sodium phosphate (USAN)
* D05002  Methylprednisolone suleptanate (USAN/INN)
* D07203  Methylprednisolone aceponate (INN)
* DG00419  Mometasone
* D08227  Mometasone (INN)
* D00690  Mometasone furoate (JAN/USP)  <JP/US>
* D03325  Mometasone furoate hydrate (JAN)  <JP/US>
* DG00420  Fluticasone
* D07981  Fluticasone (INN)
* D01708  Fluticasone propionate (JAN/USP)  <JP/US>
* D06315  Fluticasone furoate (JAN/USAN/INN)  <JP/US>
* D00592  Dapsone (USP); Diaphenylsulfone (JAN)  <JP/US>
* D10989  Sofpironium bromide (JAN/USAN/INN)  <JP/US>
* DG00439  Tacrolimus
* D08556  Tacrolimus (INN)
* D00107  Tacrolimus (USP/INN); Tacrolimus hydrate (JP19)  <JP/US>
* DG00719  Ruxolitinib
* D09959  Ruxolitinib (USAN/INN)
* D09960  Ruxolitinib phosphate (JAN/USAN)  <JP/US>
* D11046  Delgocitinib (JAN/USAN/INN)  <JP/US>
* D00321  Finasteride (JAN/USP/INN)  <JP/US>
* D00804  Ivermectin (JAN/USP/INN)  <JP/US>
* DG00974  Caffeine
* D00528  Caffeine (USP); Anhydrous caffeine (JP19)  <JP>
* D01453  Caffeine hydrate (JP19)  <JP>
* D07603  Caffeine citrate (USP)  <US>
* DG00445  Methylergometrine
* D08207  Methylergometrine (INN)
* D00680  Methylergonovine maleate (USP); Methylergometrine maleate (JP19)  <JP/US>
* DG00446  Ergometrine
* D07905  Ergometrine (INN)
* D01163  Ergonovine maleate (USP); Ergometrine maleate (JP19)
* DG00452  Bromocriptine
* D03165  Bromocriptine (USAN/INN)
* D00780  Bromocriptine mesylate (USP); Bromocriptine mesilate (JP19)  <JP/US>
* D00987  Cabergoline (JP19/USP/INN)  <JP/US>
* D02577  Flibanserin (USAN/INN)  <US>
* D12123  Elinzanetant (USAN/INN)  <US>
* D04483  Ethinylestradiol and norethisterone  <JP/US>
* D04463  Norgestrel and ethinylestradiol tablets (JP19)  <JP/US>
* D04482  Ethinylestradiol and levonorgestrel  <JP/US>
* D04484  Desogestrel and ethinylestradiol  <JP/US>
* D09741  Drospirenone and ethinylestradiol  <JP/US>
* D03917  Drospirenone (JAN/USP/INN)  <JP/US>
* DG00461  Ethinylestradiol
* D00554  Ethinyl estradiol (USP); Ethinylestradiol (JP19/INN)  <JP>
* D07928  Ethinylestradiol propanesulfonate
* DG00462  Estradiol
* D00105  Estradiol (JAN/USP/INN)  <JP/US>
* D01413  Estradiol valerate (JAN/USP/INN)  <JP/US>
* D01617  Estradiol dipropionate (JAN)
* D01953  Estradiol benzoate (JP19/USP)
* D04061  Estradiol acetate (USAN)  <US>
* D04063  Estradiol cypionate (USP)  <US>
* D04064  Estradiol enanthate (USAN)
* D04065  Estradiol undecylate (USAN/INN)
* D07918  Estradiol hemihydrate  <US>
* D07919  Estradiol 17 beta-hemisuccinate
* DG00464  Estrone
* D00067  Estrone (JAN/USP/INN)
* D00312  Estrone sodium sulfate
* D00948  Estropipate (USP)
* DG00465  Conjugated estrogen
* D04070  Estrogens, conjugated (JAN/USP)  <JP/US>
* D05987  Synthetic conjugated estrogens, B (USAN)
* D00066  Progesterone (JP19/USP/INN)  <JP/US>
* D01217  Dydrogesterone (JP19/USP/INN)  <JP>
* D03799  Dienogest (JAN/USAN/INN)  <JP>
* D09188  Estradiol and norethindrone  <JP/US>
* D09187  Estradiol and levonorgestrel  <JP/US>
* D00585  Mifepristone (JAN/USAN/INN)  <US>
* DG00478  Oxybutynin
* D00465  Oxybutynin (USAN/INN)  <US>
* D00722  Oxybutynin chloride (USP); Oxybutynin hydrochloride (JP19)  <JP/US>
* DG00479  Propiverine
* D08441  Propiverine (INN)
* D01007  Propiverine hydrochloride (JP19)  <JP>
* DG00480  Tolterodine
* D00646  Tolterodine (USAN/INN)
* D01148  Tolterodine tartrate (JAN/USP)  <US>
* DG00481  Solifenacin
* D08522  Solifenacin (INN)
* D01269  Solifenacin succinate (JAN/USAN/INN)  <JP/US>
* DG00482  Darifenacin
* D03654  Darifenacin (USAN/INN)
* D01699  Darifenacin hydrobromide (JAN/USAN)  <US>
* DG00483  Fesoterodine
* D07226  Fesoterodine (INN)
* D08923  Fesoterodine fumarate (JAN/USAN)  <JP/US>
* D09535  Mirabegron (JAN/USAN/INN)  <JP/US>
* D06273  Imidafenacin (JAN/INN)  <JP>
* D10433  Vibegron (JAN/USAN/INN)  <JP/US>
* DG00484  Sildenafil
* D08514  Sildenafil (INN)
* D02229  Sildenafil citrate (JAN/USP)  <JP/US>
* D02008  Tadalafil (JAN/USP/INN)  <JP/US>
* DG00487  Vardenafil
* D08668  Vardenafil (USAN/INN)
* D02731  Vardenafil dihydrochoride (USAN)
* D03260  Vardenafil hydrochloride hydrate (JAN)  <JP/US>
* D09989  Vardenafil hydrochloride (USP)
* D03217  Avanafil (USAN/INN)  <US>
* DG00489  Alfuzosin
* D07124  Alfuzosin (INN)
* D01692  Alfuzosin hydrochloride (JAN/USAN)  <US>
* D01965  Silodosin (JP19/INN)  <JP/US>
* D11389  Dutasteride and tamsulosin  <US>
* D03820  Dutasteride (JAN/USP/INN)  <JP/US>
* D12486  Finasteride and tadalafil
* D03671  Deflazacort (USAN/INN)  <US>
* D11000  Vamorolone (USAN/INN)  <US>
* DG02839  Osilodrostat
* D11061  Osilodrostat (USAN/INN)
* D11062  Osilodrostat phosphate (JAN/USAN)  <JP/US>
* DG00513  Cinacalcet
* D03504  Cinacalcet (USAN)
* D03505  Cinacalcet hydrochloride (JAN/USAN)  <JP/US>
* D01322  Troleandomycin (USAN/INN); Triacetyloleandomycin (JAN)
* DG00605  Clarithromycin
* D00276  Clarithromycin (JP19/USP/INN)  <JP/US>
* D07710  Clarithromycin lactobionate
* DG00616  Ofloxacin
* D00453  Ofloxacin (JP19/USP/INN)  <JP/US>
* D08291  Ofloxacin hydrochloride
* DG03066  Lefamulin
* D11631  Lefamulin (USAN/INN)
* D11632  Lefamulin acetate (USAN)
* DG01998  Gepotidacin
* D10878  Gepotidacin (USAN/INN)
* D10879  Gepotidacin mesylate (USAN); Gepotidacin mesilate hydrate (JAN)  <US>
* D00350  Itraconazole (JP19/USP)  <JP/US>
* D00424  Rifabutin (JAN/USP/INN)  <JP/US>
* DG00644  Bedaquiline
* D09872  Bedaquiline (USAN/INN)
* D09873  Bedaquiline fumarate (JAN/USAN)  <JP/US>
* D09785  Delamanid (JAN/USAN)  <JP>
* DG00653  Saquinavir
* D00429  Saquinavir (JAN/USP/INN)
* D01160  Saquinavir mesylate (USP); Saquinavir mesilate (JAN)
* DG00654  Indinavir
* C07051  Indinavir
* D03833  Indinavir (USAN)
* D00897  Indinavir sulfate (USP)
* D02861  Indinavir sulfate ethanolate (JAN)
* DG00655  Nelfinavir
* D08259  Nelfinavir (INN)
* D00899  Nelfinavir mesylate (USAN/INN); Nelfinavir mesilate (JAN)  <US>
* D00894  Amprenavir (JAN/USAN/INN)
* DG00656  Fosamprenavir
* D02497  Fosamprenavir (INN)
* D02867  Fosamprenavir calcium hydrate (JAN)
* D03835  Fosamprenavir calcium (USAN)  <US>
* D03837  Fosamprenavir sodium (USAN)
* DG00659  Darunavir
* D03656  Darunavir (USAN/INN)  <US>
* D06478  Darunavir ethanolate (JAN)  <JP/US>
* D12637  Darunavir hydrate  <US>
* D12752  Darunavir propylene glycolate  <US>
* D12269  Nirmatrelvir and ritonavir  <JP/US>
* D00435  Nevirapine (JAN/USP/INN)  <JP/US>
* D00896  Efavirenz (JAN/USP/INN)  <US>
* D04112  Etravirine (JAN/USAN/INN)  <US>
* DG00667  Dolutegravir
* D10066  Dolutegravir (USAN)
* D10113  Dolutegravir sodium (JAN/USAN)  <JP/US>
* D09012  Telaprevir (JAN/USAN/INN)
* DG01669  Daclatasvir
* D10065  Daclatasvir (USAN)
* D10105  Daclatasvir dihydrochloride (USAN); Daclatasvir hydrochloride (JAN)
* D10745  Ombitasvir, paritaprevir and ritonavir
* D10827  Sofosbuvir and velpatasvir  <JP/US>
* D10600  Dolutegravir, abacavir and lamivudine  <JP/US>
* D10753  Atazanavir and cobicistat  <US>
* D06670  Maraviroc (JAN/INN)  <JP/US>
* D04859  Maribavir (JAN/USAN/INN)  <JP/US>
* DG00675  Cyclophosphamide
* D07760  Cyclophosphamide (INN)
* D00287  Cyclophosphamide (USP); Cyclophosphamide hydrate (JP19)  <JP/US>
* D00343  Ifosfamide (JAN/USP/INN)  <JP/US>
* DG00689  Vinblastine
* D08675  Vinblastine (INN)
* D01068  Vinblastine sulfate (JP19/USP)  <JP/US>
* DG00692  Vinorelbine
* D08680  Vinorelbine (INN)
* D01935  Vinorelbine tartrate (USP); Vinorelbine ditartrate (JAN)  <JP/US>
* DG00694  Docetaxel
* D07866  Docetaxel (JAN/INN)  <JP/US>
* D02165  Docetaxel (USP); Docetaxel hydrate (JP19)  <JP/US>
* DG00726  Irinotecan
* D08086  Irinotecan (INN)
* D01061  Irinotecan hydrochloride (USP); Irinotecan hydrochloride hydrate (JP19)  <JP/US>
* D10642  Irinotecan sucrosofate (USAN)
* D06199  Trabectedin (JAN/USAN/INN)  <JP/US>
* D04645  Ixabepilone (JAN/USAN/INN)  <US>
* DG00710  Imatinib
* D08066  Imatinib (INN)
* D01441  Imatinib mesylate (USAN); Imatinib mesilate (JAN)  <JP/US>
* DG00714  Dasatinib
* D03658  Dasatinib (JAN/INN)  <JP>
* D06414  Dasatinib (USAN); Dasatinib hydrate (JAN)  <JP/US>
* D12609  Dasatinib laurylsulfate (USAN)
* DG00716  Nilotinib
* D08953  Nilotinib (USAN/INN)  <US>
* D06413  Nilotinib hydrochloride hydrate (JAN)  <JP/US>
* D12444  Nilotinib hydrochloride dihydrate (JAN)  <JP/US>
* D12854  Nilotinib laurylsulfate (USAN)
* D13008  Nilotinib D-tartrate (USAN)  <US>
* D13308  Nilotinib butanedisulfonate (USAN)
* DG00718  Bosutinib
* D03252  Bosutinib (USAN)  <US>
* D09728  Bosutinib hydrate (JAN)  <JP/US>
* DG03004  Asciminib
* D11403  Asciminib (USAN/INN)
* D11404  Asciminib hydrochloride (JAN/USAN)  <JP/US>
* DG00711  Erlotinib
* D07907  Erlotinib (INN)
* D04023  Erlotinib hydrochloride (JAN/USAN)  <JP/US>
* DG03205  Lazertinib
* D11980  Lazertinib (USAN/INN)
* D12245  Lazertinib mesylate (USAN); Lazertinib mesilate hydrate (JAN)  <JP/US>
* DG00721  Dabrafenib
* D10064  Dabrafenib (USAN)
* D10104  Dabrafenib mesylate (USAN); Dabrafenib mesilate (JAN)  <JP/US>
* D11053  Encorafenib (JAN/USAN/INN)  <JP/US>
* D09731  Crizotinib (JAN/USAN/INN)  <JP/US>
* DG01625  Alectinib
* D10542  Alectinib (USAN/INN)
* D10450  Alectinib hydrochloride (JAN)  <JP/US>
* D10866  Brigatinib (JAN/USAN)  <JP/US>
* DG01414  Selumetinib
* D09666  Selumetinib (USAN/INN)
* D10024  Selumetinib sulfate (JAN/USAN)  <JP/US>
* DG02084  Ribociclib
* D10883  Ribociclib (USAN/INN)
* D10979  Ribociclib succinate (USAN)  <US>
* D06068  Temsirolimus (JAN/USAN/INN)  <JP/US>
* D02714  Everolimus (JAN/USAN/INN)  <JP/US>
* D00753  Sirolimus (JAN/USAN/INN)  <JP/US>
* DG00715  Lapatinib
* D08108  Lapatinib (INN)
* D04024  Lapatinib ditosylate (USAN); Lapatinib tosilate hydrate (JAN)  <JP/US>
* DG02303  Neratinib
* D08950  Neratinib (USAN/INN)
* D10898  Neratinib maleate  <US>
* DG02968  Fedratinib
* D10630  Fedratinib (USAN/INN)
* D11296  Fedratinib hydrochloride (USAN); Fedratinib hydrochloride hydrate (JAN)  <JP/US>
* D11768  Pacritinib (USAN/INN)  <US>
* DG01366  Momelotinib
* D10315  Momelotinib (USAN/INN)
* D10358  Momelotinib dihydrochloride (USAN)
* D10889  Momelotinib hydrochloride hydrate (JAN)  <JP/US>
* D03218  Axitinib (JAN/USAN)  <JP/US>
* DG01375  Tivozanib
* D09683  Tivozanib (USAN/INN)
* D10190  Tivozanib hydrochloride (USAN)  <US>
* D12050  Pirtobrutinib (JAN/USAN)  <JP/US>
* D10927  Erdafitinib (JAN/USAN/INN)  <JP/US>
* D11417  Pemigatinib (JAN/USAN/INN)  <JP/US>
* DG00712  Sunitinib
* D08552  Sunitinib (INN)
* D06402  Sunitinib malate (JAN/USAN)  <JP/US>
* D06407  Vandetanib (JAN/USAN/INN)  <JP/US>
* DG00720  Regorafenib
* D10138  Regorafenib (USAN/INN)
* D10137  Regorafenib hydrate (JAN)  <JP/US>
* D05029  Midostaurin (JAN/USAN/INN)  <US>
* DG01948  Gilteritinib
* D10709  Gilteritinib (USAN/INN)
* D10800  Gilteritinib fumarate (JAN/USAN)  <JP/US>
* D10926  Entrectinib (JAN/USAN/INN)  <JP/US>
* DG02960  Pexidartinib
* D11270  Pexidartinib (USAN/INN)
* D11271  Pexidartinib hydrochloride (JAN/USAN)  <US>
* DG02081  Capmatinib
* D10696  Capmatinib (USAN/INN)
* D10891  Capmatinib hydrochloride (USAN); Capmatinib hydrochloride hydrate (JAN)  <JP/US>
* DG03087  Tepotinib
* D11717  Tepotinib (USAN/INN)
* D11073  Tepotinib hydrochloride (USAN); Tepotinib hydrochloride hydrate (JAN)  <JP/US>
* D11713  Selpercatinib (JAN/USAN/INN)  <JP/US>
* D11454  Repotrectinib (JAN/USAN)  <JP/US>
* D03259  Gemtuzumab ozogamicin (USAN); Gemtuzumab ozogamicin (genetical recombination) (JAN); Gemtuzumab (INN)  <JP/US>
* D10954  Mirvetuximab soravtansine (USAN/INN); Mirvetuximab soravtansine (genetical recombination) (JAN)  <JP/US>
* DG01403  Panobinostat
* D10319  Panobinostat (USAN/INN)
* D10019  Panobinostat lactate (JAN)
* D08870  Belinostat (USAN/INN)  <US>
* D12483  Olutasidenib (JAN/USAN/INN)  <US>
* D08914  Eribulin mesylate (USAN); Eribulin mesilate (JP19)  <JP/US>
* D11222  Selinexor (USAN/INN)  <US>
* D12301  Adagrasib (USAN/INN)  <US>
* DG03016  Nirogacestat
* D10960  Nirogacestat (USAN/INN)
* D11453  Nirogacestat hydrobromide (USAN)  <US>
* DG00734  Tamoxifen
* D08559  Tamoxifen (INN)
* D00966  Tamoxifen citrate (JP19/USP)  <JP/US>
* DG00735  Toremifene
* D08620  Toremifene (INN)
* D00967  Toremifene citrate (JAN/USAN)  <JP/US>
* D01161  Fulvestrant (JAN/USP/INN)  <JP/US>
* DG03078  Elacestrant
* D11671  Elacestrant (USAN/INN)
* D11672  Elacestrant hydrochloride (USAN)  <US>
* D10218  Enzalutamide (JAN/USAN)  <JP/US>
* D11040  Apalutamide (JAN/INN)  <JP/US>
* D00964  Letrozole (JAN/USP/INN)  <JP/US>
* D00963  Exemestane (JAN/USP/INN)  <JP/US>
* D09701  Abiraterone acetate (JAN/USP)  <JP/US>
* DG02927  Leniolisib
* D11158  Leniolisib (USAN/INN)
* D11159  Leniolisib phosphate (JAN/USAN)  <JP/US>
* D11510  Mavorixafor (USAN)  <US>
* D00184  Cyclosporine (USP); Ciclosporin (JP19)  <JP/US>
* DG03109  Belumosudil
* D11815  Belumosudil (USAN)
* D11816  Belumosudil mesylate (USAN); Belumosudil mesilate (JAN)  <JP/US>
* D12285  Remibrutinib (JAN/USAN/INN)  <JP/US>
* D09033  Voclosporin (JAN/USAN/INN)  <JP/US>
* DG03018  Siponimod
* D11460  Siponimod (USAN/INN)
* D11072  Siponimod fumarate (USAN); Siponimod fumaric acid (JAN)  <JP/US>
* DG02444  Etrasimod
* D10930  Etrasimod (USAN)
* D10931  Etrasimod arginine (USAN); Etrasimod L-arginine (JAN)  <JP/US>
* DG00742  Tofacitinib
* D09970  Tofacitinib (USAN)
* D09783  Tofacitinib citrate (JAN/USAN)  <JP/US>
* DG02829  Upadacitinib
* D10994  Upadacitinib (USAN/INN)
* D10995  Upadacitinib tartrate (USAN)
* D11048  Upadacitinib hydrate (JAN)  <JP/US>
* DG03114  Deuruxolitinib
* D11866  Deuruxolitinib (USAN)
* D11867  Deuruxolitinib phosphate (USAN)  <US>
* D11093  Avacopan (JAN/USAN/INN)  <JP/US>
* D00749  Leflunomide (JAN/USP/INN)  <JP/US>
* D08976  Pomalidomide (JAN/USAN/INN)  <JP/US>
* D00969  Meloxicam (JAN/USP/INN)  <JP/US>
* D11576  Naproxen and esomeprazole magnesium  <US>
* D00570  Colchicine (JP19/USP)  <JP/US>
* D11406  Risdiplam (JAN/USAN/INN)  <JP/US>
* D09365  Palovarotene (JAN/USAN/INN)  <JP/US>
* D00542  Halothane (JP19/USP/INN)
* DG00791  Fentanyl
